Pathway: putrescine biosynthesis via agmatine pathway
Organism: Neisseria meningitidis serogroup C (strain 053442)

Class: Amine and polyamine biosynthesis

Sub-pathway: putrescine from agmatine
Step 1 of 1: Agmatinase, gene speB (NMCC_1673), UniProt A9M254, EC 3.5.3.11
  agmatine + H2O = urea + putrescine [RHEA:13929]
  Cofactors: Mn(2+)
  Evidence for the pathway: by sequence model
